Subunit: EPRS1
Organism: Homo sapiens

Complexes listed under this subunit:
1. EEF1E1 x4, EPRS1 x4 [PDB; PDB:5bmu]
2. HT_SC_Cluster336: EPRS1, SQLE [Compleat]
3. EPRS1 x4, DARS1 x4, AIMP2 x4 [PDB; PDB:6iy6]
4. EEF1E1, EPRS1, DARS1, MARS1, AIMP2 [PDB; PDB:5y6l]
5. EPRS1 x4, AIMP2 x4 [PDB; PDB:5a5h, PDB:5a34, PDB:5a1n]
6. methionyl glutamyl tRNA synthetase complex: EPRS1, MARS1, AIMP1 [Compleat; PMID 9659920]
7. EPRS1 x2 [PDB; PDB:4hvc, PDB:7ot0, PDB:7ot1, PDB:7y1h, PDB:7osy, PDB:7f9d, PDB:7y1w, PDB:5vad]
8. HT_DM_Cluster39: EEF1E1, EPRS1, DARS1, IARS1, QARS1, RARS1, MARS1, AIMP1, AIMP2 [Compleat; PMID 22036573]
9. Multiaminoacyl-tRNA synthetase: EEF1E1, EPRS1, DARS1, IARS1, QARS1, RARS1, MARS1, AIMP1, AIMP2, KARS1, LARS1 [CORUM, Compleat, ComplexPortal, SIGNOR, hu.MAP2; PMID 16169847, 19131329, 14755292, 32644155; PDB:5Y6L, PDB:6IY6]